Relations of Homo sapiens ADAR in Comparative Toxicogenomics Database, through Pathway Commons
Gene-to-gene relations here were derived automatically, often by joining two papers through a shared chemical. They need not mean that one gene acts on the other.

ADAR controls expression of CYP1A1 [PMID 26601943]; DHFR.
ADAR has its expression controlled by FGF2 [PMID 37664457].
ADAR has its state changed by OGA.
ADAR is affected by 2,2',4,4'-Tetrabromodiphenyl ether [PMID 31675489]; 2,4-dibromophenyl 2,4,6-tribromophenyl ether [PMID 31675489]; 2-methylcholine [PMID 21179406]; 3,3',5,5'-tetrabromobisphenol A [PMID 31675489]; Arsenic Trioxide [PMID 20458559]; CGP 52608 [PMID 28238834]; FR900359 [PMID 37730182]; acrolein [PMID 32699268]; aflatoxin B1 [PMID 27153756]; all-trans-retinoic acid [PMID 33167477]; alpha-pinene [PMID 32699268]; arsenite(3-) [PMID 22240577]; atrazine [PMID 22378314]; benzo[a]pyrene [PMID 27901495]; bisphenol A [PMID 25181051, 30816183, 31675489, 33670352, 34186270, 34947998 and 2 more]; cadmium dichloride [PMID 33129824]; caffeine [PMID 35688186]; chromium(6+) [PMID 31433169]; crocidolite asbestos [PMID 29523930]; decabromodiphenyl ether [PMID 31675489]; dicrotophos [PMID 28302478]; doxorubicin [PMID 29803840]; enzyme inhibitor [PMID 23301498]; hydrogen peroxide [PMID 21179406]; ivermectin [PMID 32959892].
ADAR is affected by lipopolysaccharide [PMID 30501627]; ozone [PMID 32699268]; paracetamol [PMID 17585979, 21420995]; perfluorooctanoic acid [PMID 37738295]; poly(I:C) [PMID 22240577]; ribonucleotide; temozolomide [PMID 31758290]; uranium atom [PMID 15672453]; valproic acid [PMID 25979313]; volatile organic compound [PMID 32699268].
ADAR is in a complex with RORA.